Hax1: innate immunity interactions
Curated in InnateDB. Organism: Mus musculus.

Hax1 physically associates with Cttn (physical association). anti tag coimmunoprecipitation, fibroblast, kidney, PMID 10760273
Hax1 physically associates with Cttn (physical association). pull down, fibroblast, kidney, PMID 10760273